Identification of Genetic Determinants of the Sexual Dimorphism in CNS Autoimmunity
Identification of Genetic Determinants of the Sexual Dimorphism in CNS Autoimmunity. Frank Bearoff, et al. PLoS One. 2015;10(2):e0117993. PMC4324900, F4

Gene lists were generated using the polymorphic MS-GWAS orthologues residing within EAE-QTL/BTL that were either male-specific, female-specific, or non-sex-specific. These lists were used to identify the top associated functional gene networks using the core analysis feature in IPA (). GWAS candidates are dark shaded. Within these networks, we identified genes that were predicted to be regulated by estrogens and/or androgens using the connect tool in IPA’s Pathway Designer. These genes included Rac, Erk, Pkc, Il-1, Akt, Pi3k, and members of the MAPK family, including p38 MAPK. These genes were pulled out from the main non-sex-specific module and displayed at the bottom of the figure to more easily observe their connections to the male- and female-specific modules.

Candidate Homo sapiens genes, from OCR of the figure and alias matching: SHE, THEMIS, AHI1, SYK, PTPRK
